Deoxyribose-phosphate aldolase (gene DEOC, UniProt Q4JSV3, HMDBP12294); also called DERA, 2-deoxy-D-ribose 5-phosphate aldolase, Phosphodeoxyriboaldolase, Deoxyriboaldolase

Organism: Corynebacterium jeikeium K411
EC: 4.1.2.4
Specific function: Catalyzes a reversible aldol reaction between acetaldehyde and D-glyceraldehyde 3-phosphate to generate 2-deoxy-D-ribose 5-phosphate.
Domains: DeoC (PF01791)

Pathways
2-deoxy-D-ribose 1-phosphate degradation; pentose phosphate pathway

Associated metabolites
2-Deoxy-D-ribose

Gene Ontology
Biological process: carbohydrate catabolic process; deoxyribonucleotide catabolic process; deoxyribose phosphate catabolic process
Cellular component: cytoplasm
Molecular function: deoxyribose-phosphate aldolase activity

References
PMID 15968079